MNXR203401: reaction in the MetaNetX namespace

Reaction: a 3-O-[N-acetyl-alpha-neuraminyl-(2->3)-beta-D-galactosyl-(1->3)-N-acetyl-alpha-D-galactosaminyl]-L-threonyl-[protein] (MNXM1090885) + CMP-N-acetyl-beta-neuraminate (MNXM1103953) = CMP (MNXM1103302) + a 3-O-{alpha-Neu5Ac-(2->3)-beta-D-Gal-(1->3)-[alpha-Neu5Ac-(2->6)]-alpha-D-GalNAc}-L-threonyl-[protein] (MNXM1135014)
Not balanced or not checked.

The same reaction in each source database:
- Rhea 81659: a 3-O-[N-acetyl-alpha-neuraminyl-(2->3)-beta-D-galactosyl-(1->3)-N-acetyl-alpha-D-galactosaminyl]-L-threonyl-[protein] + CMP-N-acetyl-beta-neuraminate = a 3-O-{alpha-Neu5Ac-(2->3)-beta-D-Gal-(1->3)-[alpha-Neu5Ac-(2->6)]-alpha-D-GalNAc}-L-threonyl-[protein] + CMP + H(+)
